Disease: retinitis pigmentosa
Organism: Homo sapiens
Source: PhosphoSitePlus disease-associated sites

Proteins with other changes (2):
- NRL (neural retina leucine zipper): S50-p mutation of site; PMID 17335001
- PRPF3 (pre-mRNA processing factor 3): T494-p mutation of site (retinitis pigmentosa type 18 (RP18);  T494M mutation); PMID 17932117
